Relations of Homo sapiens MAPK8IP2 in Comparative Toxicogenomics Database, through Pathway Commons
Gene-to-gene relations here were derived automatically, often by joining two papers through a shared chemical. They need not mean that one gene acts on the other.

MAPK8IP2 has its expression controlled by TGFB1 [PMID 30165855].
MAPK8IP2 is affected by 17beta-estradiol [PMID 23373633, 30165855]; 2,3,7,8-tetrachlorodibenzodioxine [PMID 19465110, 29704546]; CGP 52608 [PMID 28238834]; Copper [PMID 30911355, 31162603]; N(alpha)-methyl-L-tryptophan [PMID 31054353]; aristolochic acid A [PMID 33212167]; benzo[a]pyrene [PMID 27901495]; cadmium atom [PMID 29741670]; calcitriol [PMID 26485663]; chelator [PMID 30911355, 31162603]; cisplatin [PMID 27392435, 27514524]; hydrogen peroxide [PMID 20044591]; paracetamol [PMID 26690555]; quercetin [PMID 27514524]; silicon dioxide [PMID 25895662]; triclosan [PMID 30510588]; valproic acid [PMID 28001369, 29154799].
MAPK8IP2 is in a complex with RORA.